Reaction: an aldehyde + hydrogen cyanide = Cyanohydrin
Not balanced or not checked.
Compounds:
- an aldehyde (MNXM277; chebi:17478), CHO*, charge 0, SMILES [*]C=O
- hydrogen cyanide (MNXM727657; chebi:18407), CHN, charge 0, SMILES [H]C#N
- Cyanohydrin (MNXM728224; seedM:cpd12754), C2HNO*2, charge 0, SMILES [*]C([*])(O)C#N

The same reaction in each source database:
- ModelSEED: H+ + Cyanohydrin = HCN + RCHO

Names: Cyanohydrin aldehyde-lyase (cyanide-forming); R01409; (R)-mandelonitrile lyase; hydroxymandelonitrile lyase; (S)-hydroxynitrile lyase
EC numbers: 4.1.2.10 ((R)-mandelonitrile lyase); 4.1.2.11 (hydroxymandelonitrile lyase); 4.1.2.47 ((S)-hydroxynitrile lyase)
Source identifiers: ModelSEED rxn05998
MetaNetX MNXR147296
